Organism: Prochlorococcus marinus (strain AS9601)

Sub-pathway: CoA from (R)-pantothenate
Step 4 of 5: Phosphopantetheine adenylyltransferase, gene coaD (A9601_09771), UniProt A2BR50, EC 2.7.7.3
  (R)-4'-phosphopantetheine + ATP + H(+) = 3'-dephospho-CoA + diphosphate [RHEA:19801]
  Cofactors: Mg(2+)
  Location: Cytoplasm
  Evidence for the pathway: by sequence model

Pathway: coenzyme A biosynthesis (cofactor biosynthesis) in Prochlorococcus marinus (strain AS9601).
